STAT2 (Homo sapiens): relations recorded in Comparative Toxicogenomics Database
This database curates links between chemicals and genes. Its gene-to-gene pairs are inferred by rule, often only because both genes are linked to the same chemical, so the cited papers may not show a direct effect.

STAT2 has its expression controlled by IFNA1 [PMID 20370541]; IFNA13 [PMID 20370541]; IFNB1; IRF7 [PMID 31154625]; STAT1 [PMID 16918696].
STAT2 is affected by (-)-epigallocatechin 3-gallate [PMID 22079256]; 1,2,5,6,9,10-hexabromocyclododecane [PMID 32466334]; 17beta-estradiol [PMID 31614463]; 2-naphthylamine [PMID 18247414]; 4-tert-octylphenol [PMID 32466334]; Arsenic [PMID 18414638, 27838757]; Copper [PMID 30911355]; Lactic Acid [PMID 30851411]; Nicotine [PMID 18247414]; Resveratrol [PMID 23557933]; S-(1,2-dichlorovinyl)-L-cysteine [PMID 35811015]; Vitamin E [PMID 16797527]; Zinc deficiency [PMID 18593933]; all-trans-retinoic acid [PMID 33167477]; alpha phellandrene [PMID 25075043]; amiodarone [PMID 35641671]; aristolochic acid A [PMID 33212167]; benzo[a]pyrene [PMID 18247414, 19770486, 35641671]; bis(2-chloroethyl) sulfide [PMID 25102026]; bisphenol A [PMID 25181051, 29275510, 32466334, 36232920, 36572933]; busulfan [PMID 35641671]; cerium [PMID 35641671]; chelator [PMID 30911355]; cisplatin [PMID 27392435]; cyclosporin A [PMID 22147139].
STAT2 is affected by doxorubicin [PMID 16001973]; ethyl methanesulfonate [PMID 23649840]; formaldehyde [PMID 23649840]; geraniol [PMID 27683099]; hydroxytyrosol [PMID 16797527]; ivermectin [PMID 32959892]; kaempferol [PMID 16797527]; lipopolysaccharide [PMID 17321000, 26582142, 30501627, 35811015]; methyl methanesulfonate [PMID 23649840]; methylarsonous acid [PMID 25177542]; nickel atom [PMID 23195993]; paracetamol [PMID 21420995]; paraquat [PMID 35641671]; poly(I:C) [PMID 31154625]; potassium chromate [PMID 22079256]; potassium dichromate [PMID 23718831]; quercetin [PMID 16797527]; ruxolitinib [PMID 22941906, 28365849]; succimer [PMID 26378955]; sunitinib [PMID 31533062]; temozolomide [PMID 31758290]; tofacitinib [PMID 22941906]; trichostatin A [PMID 28542535]; valproic acid [PMID 19101580, 20546886, 29154799]; zidovudine [PMID 20370541].